Melatonin (part 1 of 4)
Homo sapiens, Comparative Toxicogenomics Database, MeSH D008550

Melatonin results in decreased expression of mRNA:
- ADIPOQ, FABP4, LEP, LPL, PPARG (PMID 20738756)
- BCL2, BIRC5, MMP2, MMP9 (PMID 33507000)
- CCNB1, CCND1, CDK1, CDK4 (PMID 21108658)
- ESR1, POU5F1 (PMID 27551335)
- MKI67, PCNA (PMID 21062352)
- FAS (PMID 20181888)
- PROM1 (PMID 30421542)

Melatonin results in decreased expression of protein:
- CCNB1, CCND1, CDK1, CDK4 (PMID 21108658)
- CTNNB1, CTNND1, GSK3B, MYC (PMID 37755321)
- BCL2, MMP2, MMP9 (PMID 33507000)
- MKI67, SIRT1 (PMID 21062352)
- BAX (PMID 18078454)
- FAS (PMID 20181888)
- NES (PMID 21269327)
- POU5F1 (PMID 27551335)
- PROM1 (PMID 30421542)

Melatonin results in increased expression of protein:
- BAX, DIABLO (PMID 33507000)
- BECN1, ERCC1 (PMID 24799992)
- BNIP3, PINK1 (PMID 37028639)
- CDKN1A, TP53 (PMID 12071473)
- PPARG, PRNP (PMID 29734669)
- BCL2 (PMID 18078454)
- BID (PMID 19552762)
- MTNR1A (PMID 29330934)
- PPARGC1A (PMID 36549428)

Melatonin results in increased expression of mRNA:
- MFN1, MFN2, NFE2L2, PPARG, PPARGC1A, TFAM (PMID 33962019)
- ACAN, ALPL, BGLAP, RUNX2 (PMID 20738756)
- BAX, DIABLO (PMID 33507000)
- BMI1 (PMID 33157086)

Melatonin results in increased activity of protein:
- CASP3 (PMID 16879318)
- CASP9 (PMID 19552762)
- IL2 (PMID 9730580)
- MTOR (PMID 19054297)

Melatonin results in decreased activity of protein:
- CYP1A1, CYP1A2, CYP1B1 (PMID 19919601)
- HDAC3 (PMID 34973135)

Melatonin results in increased phosphorylation of protein:
- AKT1, BAD (PMID 18078454)
- MTOR (PMID 24799992)

Melatonin results in decreased secretion of protein:
- IL1B, IL6, TNF (PMID 30595364)

Melatonin analog binds to protein:
- MTNR1A, MTNR1B (PMID 17645693)

Melatonin binds to protein:
- MTNR1A, MTNR1B (PMID 11063602)

Melatonin affects the localization of protein:
- BCL2 (PMID 18339127)

Melatonin results in decreased expression of:
- CYP19A1 (PMID 16080194)

Melatonin results in increased expression of:
- MIR532 (PMID 37755321)

Melatonin affects the activity of protein:
- NQO2 (PMID 22289031)

Melatonin results in decreased susceptibility to protein:
- POMC (PMID 19301769)

Interactions in context:
- [Melatonin co-treated with ortho-topolin riboside] results in decreased expression of ACOT6 mRNA (PMID 38325522)
- Melatonin inhibits the reaction [arsenite results in increased phosphorylation of AKT1 protein] (PMID 36343453)
- Melatonin inhibits the reaction [cyfluthrin results in increased expression of AKT1 mRNA] (PMID 31330490)
- Melatonin inhibits the reaction [cyfluthrin results in increased expression of AOX1 mRNA] (PMID 31330490)
- Melatonin inhibits the reaction [[Glucose co-treated with Deferoxamine] results in increased expression of APAF1 mRNA] (PMID 33962019)
- Melatonin promotes the reaction [bisphenol A results in increased expression of APEX1 mRNA] (PMID 36633214)
- Melatonin affects the reaction [APP protein binds to APP protein] (PMID 18537544)
- Melatonin inhibits the reaction [Mercuric Chloride results in increased secretion of APP protein modified form] (PMID 10617124)
- Melatonin inhibits the reaction [[Glucose co-treated with Deferoxamine] results in increased expression of ARNT mRNA] (PMID 33962019)
- Melatonin inhibits the reaction [sodium arsenite results in increased expression of ATF2 mRNA] (PMID 23591579)
- Melatonin inhibits the reaction [sodium arsenite results in increased expression of ATF2 protein] (PMID 23591579)
- Melatonin inhibits the reaction [sodium arsenite results in increased expression of ATF2 protein modified form] (PMID 23591579)
- Melatonin inhibits the reaction [bisphenol A results in increased expression of ATM mRNA] (PMID 36633214)
- Melatonin inhibits the reaction [bisphenol A results in increased expression of ATM protein] (PMID 36633214)
- Melatonin promotes the reaction [bisphenol A results in decreased expression of ATP5F1A protein] (PMID 36549428)
- Melatonin promotes the reaction [YWHAB protein binds to BAD protein] (PMID 18078454)
- [Melatonin co-treated with Tretinoin] results in increased expression of BAK1 protein (PMID 10965999)
- Melatonin inhibits the reaction [[Glucose co-treated with Deferoxamine] results in increased expression of BAK1 mRNA] (PMID 33962019)
- [Doxorubicin co-treated with Melatonin] results in increased expression of BAX protein (PMID 20333787, 33507000)
- Doxorubicin promotes the reaction [Melatonin results in increased expression of BAX mRNA] (PMID 33507000)
- [Melatonin co-treated with Tretinoin] results in increased expression of BAX protein (PMID 10965999)
- Melatonin inhibits the reaction [BAX protein binds to BAX protein] (PMID 18339127)
- Melatonin inhibits the reaction [bisphenol A results in increased expression of BAX protein] (PMID 36549428)
- Melatonin inhibits the reaction [Cisplatin affects the expression of BAX protein] (PMID 24799992)
- Melatonin inhibits the reaction [cyfluthrin results in increased expression of BAX mRNA] (PMID 31330490)
- Melatonin inhibits the reaction [[Glucose co-treated with Deferoxamine] results in increased expression of BAX mRNA] (PMID 33962019)
- Melatonin inhibits the reaction [[Glucose co-treated with Deferoxamine] results in increased expression of BAX protein] (PMID 33962019)
- Melatonin promotes the reaction [BID protein binds to BAX protein] (PMID 19552762)
- Melatonin results in increased activity of and results in increased expression of BAX protein (PMID 19552762)
- MIR532 promotes the reaction [Melatonin results in increased expression of BAX protein] (PMID 37755321)
- [Tretinoin co-treated with Melatonin] results in increased expression of BAX protein (PMID 9649124)
- Melatonin inhibits the reaction [[Glucose co-treated with Deferoxamine] results in increased expression of BBC3 mRNA] (PMID 33962019)
- [Doxorubicin co-treated with Melatonin] results in decreased expression of BCL2 protein (PMID 20333787, 33507000)
- Doxorubicin promotes the reaction [Melatonin results in decreased expression of BCL2 mRNA] (PMID 33507000)
- [Melatonin co-treated with Tretinoin] results in decreased expression of BCL2 protein (PMID 10965999)
- Melatonin inhibits the reaction [bisphenol A results in decreased expression of BCL2 protein] (PMID 36549428)
- Melatonin inhibits the reaction [Cisplatin affects the expression of BCL2 protein] (PMID 24799992)
- Melatonin inhibits the reaction [[Glucose co-treated with Deferoxamine] results in decreased expression of BCL2 mRNA] (PMID 33962019)
- Melatonin inhibits the reaction [[Glucose co-treated with Deferoxamine] results in decreased expression of BCL2 protein] (PMID 33962019)
- Melatonin promotes the reaction [Puromycin results in decreased expression of BCL2 protein] (PMID 21244482)
- MIR532 promotes the reaction [Melatonin results in decreased expression of BCL2 protein] (PMID 37755321)
- [Tretinoin co-treated with Melatonin] results in decreased expression of BCL2 protein (PMID 9649124)
- Melatonin promotes the reaction [Puromycin results in decreased expression of BCL2L1 protein] (PMID 21244482)
- Melatonin inhibits the reaction [[Glucose co-treated with Deferoxamine] results in increased expression of BCL2L15 mRNA] (PMID 33962019)
- Cisplatin inhibits the reaction [Melatonin results in increased expression of BECN1 protein] (PMID 24799992)
- Melatonin inhibits the reaction [[Glucose co-treated with Deferoxamine] results in increased expression of BID mRNA] (PMID 33962019)
- [Doxorubicin co-treated with Melatonin] results in decreased expression of BIRC5 protein (PMID 33507000)
- Doxorubicin promotes the reaction [Melatonin results in decreased expression of BIRC5 mRNA] (PMID 33507000)
- Melatonin affects the reaction [Rotenone affects the phosphorylation of BMI1 protein] (PMID 33157086)
- Melatonin inhibits the reaction [cyfluthrin results in increased expression of BNIP3 mRNA] (PMID 31330490)
- Melatonin inhibits the reaction [[Glucose co-treated with Deferoxamine] results in increased expression of BNIP3 mRNA] (PMID 33962019)
- Melatonin promotes the reaction [Paraquat results in increased expression of BNIP3 protein] (PMID 37028639)
- [PINK1 protein co-treated with BNIP3 protein] affects the reaction [Melatonin promotes the reaction [Paraquat results in increased expression of BNIP3 protein]] (PMID 37028639)
- [PINK1 protein co-treated with BNIP3 protein] affects the reaction [Melatonin promotes the reaction [Paraquat results in increased expression of PINK1 protein]] (PMID 37028639)
- [PINK1 protein co-treated with BNIP3 protein] affects the reaction [Melatonin results in increased expression of BNIP3 protein] (PMID 37028639)
- [PINK1 protein co-treated with BNIP3 protein] affects the reaction [Melatonin results in increased expression of PINK1 protein] (PMID 37028639)
- Melatonin inhibits the reaction [[Glucose co-treated with Deferoxamine] results in increased expression of BNIP3L mRNA] (PMID 33962019)
- [essential 303 forte co-treated with Silymarin co-treated with Melatonin analog] affects the activity of CASP1 protein (PMID 25903262)
- Melatonin inhibits the reaction [arsenite results in increased expression of CASP1 protein] (PMID 36343453)
- [Doxorubicin co-treated with Melatonin] results in increased expression of CASP3 protein (PMID 20333787)
- [essential 303 forte co-treated with Silymarin co-treated with Melatonin analog] affects the activity of CASP3 protein (PMID 25903262)
- Melatonin inhibits the reaction [bisphenol A results in increased cleavage of CASP3 protein] (PMID 36549428)
- Melatonin inhibits the reaction [cyfluthrin results in increased expression of CASP3 mRNA] (PMID 31330490)
- Melatonin inhibits the reaction [[Glucose co-treated with Deferoxamine] results in increased expression of CASP3 mRNA] (PMID 33962019)
- Melatonin inhibits the reaction [[Glucose co-treated with Deferoxamine] results in increased expression of CASP3 protein] (PMID 33962019)
- Melatonin inhibits the reaction [[Glucose co-treated with Deferoxamine] results in increased expression of CASP3 protein modified form] (PMID 33962019)
- Melatonin inhibits the reaction [Hydrogen Peroxide results in increased cleavage of CASP3 protein] (PMID 30404999)
- Melatonin inhibits the reaction [linsidomine results in increased expression of CASP3 mRNA] (PMID 12880480)
- Melatonin inhibits the reaction [N-Formylmethionine Leucyl-Phenylalanine results in increased activity of CASP3 protein] (PMID 20130848)
- Melatonin inhibits the reaction [Thapsigargin results in increased activity of CASP3 protein] (PMID 20130848)
- Melatonin promotes the reaction [flavone results in increased activity of CASP3 protein] (PMID 15800915)
- Melatonin promotes the reaction [Hydrogen Peroxide results in increased activity of CASP3 protein] (PMID 21431366)
- Melatonin promotes the reaction [Puromycin results in increased activity of CASP3 protein] (PMID 21244482)
- Melatonin inhibits the reaction [[Glucose co-treated with Deferoxamine] results in increased expression of CASP8 mRNA] (PMID 33962019)
- Melatonin promotes the reaction [Hydrogen Peroxide results in increased activity of CASP8 protein] (PMID 21431366)
- Melatonin inhibits the reaction [bisphenol A results in increased cleavage of CASP9 protein] (PMID 36549428)
- Melatonin inhibits the reaction [Hydrogen Peroxide results in increased cleavage of CASP9 protein] (PMID 30404999)
- Melatonin inhibits the reaction [N-Formylmethionine Leucyl-Phenylalanine results in increased activity of CASP9 protein] (PMID 20130848)
- Melatonin inhibits the reaction [Thapsigargin results in increased activity of CASP9 protein] (PMID 20130848)
- Melatonin promotes the reaction [Hydrogen Peroxide results in increased activity of CASP9 protein] (PMID 21431366)
- [Melatonin co-treated with cyfluthrin] results in increased activity of CAT protein (PMID 19961921)
- Melatonin inhibits the reaction [bisphenol A results in decreased activity of CAT protein] (PMID 36633214)
- Melatonin inhibits the reaction [cyfluthrin results in decreased activity of CAT protein] (PMID 19961921)
- Melatonin inhibits the reaction [cyfluthrin results in increased expression of CCL5 mRNA] (PMID 31330490)
- Melatonin inhibits the reaction [bisphenol A results in decreased expression of CCNB1 mRNA] (PMID 36633214)
- Melatonin inhibits the reaction [bisphenol A results in decreased expression of CCNB1 protein] (PMID 36633214)
- Melatonin inhibits the reaction [bisphenol A results in increased expression of CCNE1 mRNA] (PMID 36633214)
- Melatonin inhibits the reaction [bisphenol A results in decreased expression of CDK1 mRNA] (PMID 36633214)
- Melatonin inhibits the reaction [bisphenol A results in decreased expression of CDK1 protein] (PMID 36633214)
- Melatonin inhibits the reaction [bisphenol A results in increased expression of CDK6 mRNA] (PMID 36633214)
- Melatonin inhibits the reaction [bisphenol A results in increased expression of CDK6 protein] (PMID 36633214)
- Melatonin inhibits the reaction [bisphenol A results in decreased expression of CDKN1A protein] (PMID 29330934)
- Melatonin inhibits the reaction [[Glucose co-treated with Deferoxamine] results in increased expression of CDKN1A mRNA] (PMID 33962019)
- Melatonin inhibits the reaction [Glucose results in increased expression of CDKN1A protein] (PMID 38000455)
- Melatonin inhibits the reaction [Indican results in increased expression of CDKN1A protein] (PMID 29734669)
- Melatonin promotes the reaction [Pioglitazone inhibits the reaction [Indican results in increased expression of CDKN1A protein]] (PMID 29734669)
- Pioglitazone promotes the reaction [Melatonin inhibits the reaction [Indican results in increased expression of CDKN1A protein]] (PMID 29734669)
- PRNP protein promotes the reaction [Melatonin promotes the reaction [Pioglitazone inhibits the reaction [Indican results in increased expression of CDKN1A protein]]] (PMID 29734669)
- PRNP protein promotes the reaction [Pioglitazone promotes the reaction [Melatonin inhibits the reaction [Indican results in increased expression of CDKN1A protein]]] (PMID 29734669)
- Melatonin inhibits the reaction [[Glucose co-treated with Deferoxamine] results in increased expression of CDKN1B mRNA] (PMID 33962019)
- CEBPB protein inhibits the reaction [Melatonin results in decreased activity of HDAC3 protein] (PMID 34973135)
- Melatonin inhibits the reaction [bisphenol A results in increased expression of CHEK1 mRNA] (PMID 36633214)
- Melatonin inhibits the reaction [bisphenol A results in increased expression of CHEK1 protein] (PMID 36633214)
- Melatonin inhibits the reaction [bisphenol A results in increased expression of CHEK2 mRNA] (PMID 36633214)
- Melatonin inhibits the reaction [bisphenol A results in increased expression of CHEK2 protein] (PMID 36633214)
- Melatonin inhibits the reaction [Glucose results in decreased expression of COL1A1 mRNA] (PMID 38000455)
- Melatonin inhibits the reaction [Paraquat results in increased expression of COX2 protein] (PMID 37028639)
- Melatonin inhibits the reaction [Estradiol promotes the reaction [ESR1 protein binds to CTNNB1 promoter]] (PMID 26990689)
- MIR532 promotes the reaction [Melatonin results in decreased expression of CTNNB1 protein] (PMID 37755321)
- MIR532 promotes the reaction [Melatonin results in decreased expression of CTNND1 protein] (PMID 37755321)
- Melatonin inhibits the reaction [[Oxygen deficiency co-treated with Glucose deficiency] results in increased expression of CTSB protein] (PMID 21392095)
- Melatonin inhibits the reaction [Cadmium Chloride results in increased expression of CTSD] (PMID 22041583)
- Melatonin inhibits the reaction [bisphenol A results in increased expression of CYBB mRNA] (PMID 36633214)
- Melatonin inhibits the reaction [cyfluthrin results in increased expression of CYBB mRNA] (PMID 31330490)
- Melatonin inhibits the reaction [[Glucose co-treated with Deferoxamine] results in increased expression of CYCS mRNA] (PMID 33962019)
- [Melatonin co-treated with ortho-topolin riboside] results in decreased expression of CYP19A1 mRNA (PMID 38325522)
- CYP1A1 protein results in increased hydroxylation of Melatonin (PMID 15616152)
- [Melatonin co-treated with ortho-topolin riboside] results in decreased expression of CYP1A1 mRNA (PMID 38325522)
- CYP1A2 protein affects the metabolism of Melatonin (PMID 15626586, 15824912)
- CYP1A2 protein results in decreased methylation of Melatonin (PMID 15616152)
- CYP1A2 protein results in increased hydroxylation of Melatonin (PMID 15616152, 22634058)
- CYP1A2 protein results in increased metabolism of Melatonin (PMID 17565714)
- Melatonin inhibits the reaction [CYP1A2 protein results in increased hydrolysis of Benzo(a)pyrene] (PMID 19919601)
- 2,4,3',5'-tetramethoxystilbene inhibits the reaction [CYP1B1 protein results in increased hydroxylation of Melatonin] (PMID 15616152)
- CYP1B1 protein results in increased hydroxylation of Melatonin (PMID 15616152)
- CYP2C19 protein results in decreased methylation of Melatonin (PMID 15616152)
- CYP2C19 protein results in increased hydroxylation of Melatonin (PMID 15616152)
- [Melatonin co-treated with ortho-topolin riboside] results in decreased expression of DDC mRNA (PMID 38325522)
- [Doxorubicin co-treated with Melatonin] results in increased expression of DIABLO protein (PMID 33507000)
- Doxorubicin promotes the reaction [Melatonin results in increased expression of DIABLO mRNA] (PMID 33507000)
- Melatonin inhibits the reaction [[Glucose co-treated with Deferoxamine] results in increased expression of DIABLO mRNA] (PMID 33962019)
- [Melatonin co-treated with ortho-topolin riboside] results in decreased expression of DISC1 mRNA (PMID 38325522)
- [Melatonin co-treated with ortho-topolin riboside] results in increased expression of DMGDH mRNA (PMID 38325522)
- Melatonin inhibits the reaction [bisphenol A results in increased expression of DNM1L protein] (PMID 36549428)
- Melatonin inhibits the reaction [[Glucose co-treated with Deferoxamine] results in increased expression of DNM1L mRNA] (PMID 33962019)
- Melatonin inhibits the reaction [Rotenone results in increased expression of DNM1L protein] (PMID 29183837)
- Melatonin inhibits the reaction [arsenite results in increased expression of and results in increased secretion of EGF protein] (PMID 36343453)
- Melatonin promotes the reaction [MTOR protein results in increased phosphorylation of EIF4EBP1 protein] (PMID 19054297)
- Melatonin inhibits the reaction [bisphenol A promotes the reaction [ESR1 protein binds to POU5F1 promoter]] (PMID 27551335)
- Melatonin inhibits the reaction [bisphenol A promotes the reaction [ESR1 protein binds to TFF1 promoter]] (PMID 27551335)
- Melatonin inhibits the reaction [bisphenol A results in increased expression of ESR1 mRNA] (PMID 27551335)
- Melatonin inhibits the reaction [bisphenol A results in increased expression of ESR1 protein] (PMID 27551335)
- Melatonin inhibits the reaction [Cadmium results in increased activity of ESR1 protein] (PMID 16635015)
- Melatonin inhibits the reaction [Estradiol promotes the reaction [ESR1 protein binds to POU5F1 promoter]] (PMID 27551335)
- Melatonin inhibits the reaction [Estradiol promotes the reaction [ESR1 protein binds to TFF1 promoter]] (PMID 27551335)
- Melatonin inhibits the reaction [Estradiol results in increased activity of ESR1 protein] (PMID 15813899)
- Melatonin inhibits the reaction [Estradiol results in increased expression of ESR1 mRNA] (PMID 27551335)
- Melatonin inhibits the reaction [Estradiol results in increased expression of ESR1 protein] (PMID 27551335)
- Pertussis Toxin inhibits the reaction [Melatonin inhibits the reaction [Estradiol results in increased activity of ESR1 protein]] (PMID 15813899)
- Melatonin promotes the reaction [bisphenol A results in increased expression of FEN1 mRNA] (PMID 36633214)
- Melatonin inhibits the reaction [[Glucose co-treated with Deferoxamine] results in increased expression of FIS1 mRNA] (PMID 33962019)
- [essential 303 forte co-treated with Silymarin co-treated with Melatonin analog] affects the activity of G6PD protein (PMID 25903262)
- [Melatonin co-treated with ortho-topolin riboside] results in decreased expression of GCAT mRNA (PMID 38325522)
- Melatonin inhibits the reaction [Glucose results in increased expression of GLB1 protein] (PMID 38000455)
- MIR532 promotes the reaction [Melatonin results in decreased expression of GSK3B protein] (PMID 37755321)
- [essential 303 forte co-treated with Silymarin co-treated with Melatonin analog] affects the activity of GSR protein (PMID 25903262)
- RELA protein inhibits the reaction [Melatonin results in decreased activity of HDAC3 protein] (PMID 34973135)
- Melatonin inhibits the reaction [[Glucose co-treated with Deferoxamine] results in increased expression of HIF1A mRNA] (PMID 33962019)
- 6-chloro-2,3,4,9-tetrahydro-1H-carbazole-1-carboxamide inhibits the reaction [Melatonin inhibits the reaction [bisphenol A results in decreased expression of HMOX1 protein]] (PMID 36549428)
- Melatonin inhibits the reaction [bisphenol A results in decreased expression of HMOX1 protein] (PMID 36549428)
- Melatonin inhibits the reaction [HMOX1 protein results in increased expression of SOD2 mRNA] (PMID 10942521)
- Melatonin inhibits the reaction [cyfluthrin results in increased expression of HSPA1A mRNA] (PMID 31330490)
- Melatonin inhibits the reaction [arsenite results in increased expression of and results in increased secretion of IL18 protein] (PMID 36343453)
- Melatonin inhibits the reaction [arsenite results in increased expression of and results in increased secretion of IL1B protein] (PMID 36343453)
- Melatonin inhibits the reaction [[Glucose co-treated with Deferoxamine] results in increased expression of KDR mRNA] (PMID 33962019)
- Melatonin inhibits the reaction [bisphenol A results in decreased expression of LIG1 mRNA] (PMID 36633214)
- Melatonin inhibits the reaction [bisphenol A results in decreased expression of LIG3 mRNA] (PMID 36633214)
- Melatonin promotes the reaction [bisphenol A results in increased expression of LIG4 mRNA] (PMID 36633214)
- Melatonin inhibits the reaction [arsenite results in increased phosphorylation of MAPK1 protein] (PMID 36343453)
- Melatonin inhibits the reaction [bisphenol A results in increased phosphorylation of MAPK1 protein] (PMID 29330934)
- Melatonin inhibits the reaction [arsenite results in increased phosphorylation of MAPK3 protein] (PMID 36343453)
- Melatonin inhibits the reaction [bisphenol A results in increased phosphorylation of MAPK3 protein] (PMID 29330934)
- Melatonin inhibits the reaction [arsenite results in increased phosphorylation of MAPK8 protein] (PMID 36343453)
- Melatonin inhibits the reaction [Mercuric Chloride results in increased phosphorylation of MAPT protein] (PMID 10617124)
- Melatonin inhibits the reaction [Oxaliplatin results in decreased expression of MCL1 protein] (PMID 20626587)
- Melatonin inhibits the reaction [bisphenol A results in increased expression of MFF protein] (PMID 36549428)
- Melatonin inhibits the reaction [[Glucose co-treated with Deferoxamine] results in increased expression of MFF mRNA] (PMID 33962019)
- Melatonin inhibits the reaction [bisphenol A results in decreased expression of MFN1 protein] (PMID 36549428)
